Pathway: glycerophospholipid metabolism
Organism: Shewanella sediminis (strain HAW-EB3)

Class: Membrane lipid metabolism

Member: Glycerol-3-phosphate dehydrogenase [NAD(P)+], gene gpsA (Ssed_4467), UniProt A8G1U6, EC 1.1.1.94
  dihydroxyacetone phosphate + NADH + H(+) => sn-glycerol 3-phosphate + NAD(+) [RHEA:11092]
  dihydroxyacetone phosphate + NADPH + H(+) => sn-glycerol 3-phosphate + NADP(+) [RHEA:11096]
  Location: Cytoplasm
  Evidence for the pathway: by sequence model
